Complex: Potassium channel complex (Kcnb1, Kcne1)
Species: Rattus norvegicus
Database: CORUM
Description: Kv2.1 is a voltage-gated potassium (Kv) channel alpha-subunit expressed in mammalian heart and brain. MinK-related peptides (MiRPs), encoded by KCNE genes, are single-transmembrane domain ancillary subunits that form complexes with Kv channel alpha-subunits to modify their function. With native coimmunoprecipitations native MinK-Kv2.1 and MiRP1-Kv2.1 complexes in rat heart tissue were detected.
Synonyms: Kv2.1-MinK complex
Functions: potassium channel activity; potassium channel complex; voltage-gated potassium channel complex
Disease: Mutations in human MinK (KCNE1) and MiRP1 (KCNE2) are associated with inherited and acquired forms of long QT syndrome (LQTS).
Cell line: rat heart tissue
Purification: coimmunoprecipitation
Reference: PMID 19219384

Subunits (2):
- Kcnb1 (potassium voltage-gated channel subfamily B member 1): Potassium voltage-gated channel subfamily B member 1
- Kcne1 (potassium voltage-gated channel subfamily E regulatory subunit 1): Potassium voltage-gated channel subfamily E member 1
